1,6-anhydrous-N-Acetylmuramate (cpd15399) in ModelSEED biochemistry

formula C11H16NO7, charge -1, mass 274.0

BiGG anhm

Formed in:
- H2O + N-Acetyl-D-glucosamine(anhydrous)N-Acetylmuramic acid <=> N-Acetyl-D-glucosamine + 1,6-anhydrous-N-Acetylmuramate (rxn08080)
- H2O + 1,6-anhydrous-N-Acetylmuramyl-tripeptide <=> 2 H+ + L-alanine-D-glutamate-meso-2,6-diaminoheptanedioate + 1,6-anhydrous-N-Acetylmuramate (rxn08123)
- H2O + 1,6-anhydrous-N-Acetylmuramyl-tetrapeptide <=> 2 H+ + L-alanine-D-glutamate-meso-2,6-diaminoheptanedioate-D-alanine + 1,6-anhydrous-N-Acetylmuramate (rxn08124)
Consumed in:
- H2O + ATP + 1,6-anhydrous-N-Acetylmuramate <=> ADP + H+ + MurNAc 6-phosphate (rxn08136)